Organism: Thermosipho melanesiensis (strain DSM 12029 / CIP 104789 / BI429)

Member: S-adenosylmethionine:tRNA ribosyltransferase-isomerase, gene queA (Tmel_0060), UniProt A6LJ38, EC 2.4.99.17
  7-aminomethyl-7-carbaguanosine(34) in tRNA + S-adenosyl-L-methionine = epoxyqueuosine(34) in tRNA + adenine + L-methionine + 2 H(+) [RHEA:32155]
  Location: Cytoplasm
  Function: Transfers and isomerizes the ribose moiety from AdoMet to the 7-aminomethyl group of 7-deazaguanine (preQ1-tRNA) to give epoxyqueuosine (oQ-tRNA).
  Evidence for the pathway: by sequence model
Member: Queuine tRNA-ribosyltransferase, gene tgt (Tmel_1416), UniProt A6LMW2, EC 2.4.2.29
  7-aminomethyl-7-carbaguanine + guanosine(34) in tRNA = 7-aminomethyl-7-carbaguanosine(34) in tRNA + guanine [RHEA:24104]
  Cofactors: Zn(2+)
  Evidence for the pathway: by sequence model

Pathway: tRNA-queuosine biosynthesis (trna modification) in Thermosipho melanesiensis (strain DSM 12029 / CIP 104789 / BI429).
